A compound

Properties
  Formula: C6H5BrO
  Exact mass: 171.9524
  Mol weight: 173.01

Reactions
  Bromobenzene-3,4-oxide <=> this compound (R07073)
  this compound + NADPH + Oxygen + H+ <=> 4-Bromophenol-2,3-epoxide + NADP+ + H2O (R07075, EC 1.14.14.-)

Pathways
  Metabolism of xenobiotics by cytochrome P450 (map00980)

Name of this compound: 4-Bromophenol
KEGG compound C14453

Cross-references
  CAS: 106-41-2
  PubChem: 17395453
  ChEBI: 47248
  KNApSAcK: C00036569
  PDB-CCD: BML[PDBj]
  J-GLOBAL: J3.608K
